An enzyme

[Reaction]
  L-threonine O-3-phosphate = (R)-1-aminopropan-2-yl phosphate + CO2

[Reactions in KEGG]
  L-Threonine O-3-phosphate <=> D-1-Aminopropan-2-ol O-phosphate + CO2 (R06530)

[Substrates]
  L-threonine O-3-phosphate

[Products]
  (R)-1-aminopropan-2-yl phosphate; CO2

[Pathways]
  Porphyrin metabolism (map00860)
  Metabolic pathways (map01100)

Name of this enzyme: threonine-phosphate decarboxylase
EC 4.1.1.81
Class: Lyases > Carbon-carbon lyases > Carboxy-lyases
Systematic name: L-threonine-O-3-phosphate carboxy-lyase [(R)-1-aminopropan-2-yl-phosphate-forming]
Also called: L-threonine-O-3-phosphate decarboxylase; CobD; L-threonine-O-3-phosphate carboxy-lyase

[Comment]
  A pyridoxal-phosphate protein. This enzyme is unable to decarboxylate the D-isomer of threonine O-3-phosphate. The product of this reaction, (R)-1-aminopropan-2-yl phosphate, is the substrate of EC 6.3.1.10, adenosylcobinamide-phosphate synthase, which converts adenosylcobyric acid into adenosylcobinamide phosphate in the anaerobic cobalamin biosynthesis pathway.

[Orthologs]
  threonine-phosphate decarboxylase (cobD, K04720)

[History]
  EC 4.1.1.81 created 2004

[References]
  Cheong CG et al. Three-dimensional structure of the L-threonine-O-3-phosphate decarboxylase (CobD) enzyme from Salmonella enterica. Biochemistry 41:4798-808 (2002) PMID:11939774
  Brushaber KR et al. CobD, a novel enzyme with L-threonine-O-3-phosphate decarboxylase activity, is responsible for the synthesis of (R)-1-amino-2-propanol O-2-phosphate, a proposed new intermediate in cobalamin biosynthesis in Salmonella typhimurium LT2. J Biol Chem 273:2684-91 (1998) PMID:9446573
  Warren MJ et al. The biosynthesis of adenosylcobalamin (vitamin B12). Nat Prod Rep 19:390-412 (2002) PMID:12195810
